A human signalling or metabolic network element (an asterisk marks a variant)

Definition:
YopM -> (PKN1,PKN2) -| (MEFV+PYCARD)

Steps:
Step 1: YopM (yopM) activates (PKN1,PKN2) (PKN2, PKN1).
Step 2: (PKN1,PKN2) inhibits (MEFV+PYCARD).

Perturbants:
  K23478 (YopM)  yopM; outer membrane protein YopM

Genes:
  PKN2; protein kinase N2 (GeneID 5586)
  PKN1; protein kinase N1 (GeneID 5585)
  MEFV; MEFV innate immuity regulator, pyrin (GeneID 4210)
  PYCARD; PYD and CARD domain containing (GeneID 29108)

The network described above: Yersinia YopM to Pyrin Inflammasome signaling pathway
KEGG network element N00866, Homo sapiens
Type: Pathogen

Network maps:
  NLR signaling (nt06521)
  Yersinia (nt06183)

Pathways:
  Yersinia infection (hsa05135)

Diseases:
  Plague (H00297)
  Yersiniosis (H00298)

References:
  Chung LK et al. The Yersinia Virulence Factor YopM Hijacks Host Kinases to Inhibit Type III Effector-Triggered Activation of the Pyrin Inflammasome. Cell Host Microbe 20:296-306 (2016) doi:10.1016/j.chom.2016.07.018
  Ratner D et al. The Yersinia pestis Effector YopM Inhibits Pyrin Inflammasome Activation. PLoS Pathog 12:e1006035 (2016) doi:10.1371/journal.ppat.1006035
